Pathway figure: Signal transduction pathways of epithelial cells in pathogen recognition
Paper: Immunomodulatory Effects of 17β-Estradiol on Epithelial Cells during Bacterial Infections. Ivan Medina-Estrada, et al. J Immunol Res. 2018;2018:6098961. PMC6136541, F2
Text mining of the figure suggests these Homo sapiens genes: IL18, IRAK1, IL16, CASP2, MAPK12, CASP1, PIK3R4, MAPK9, MAPK14, MAPK11, MAPK8, NFKB1, MAPK10, MAPK13, CASP5, CASP3, CASP4, CASP9, CASP8, CASP10, CASP12, CASP14, AKT1, PIK3R6, PIK3CA, TRIM63, CASP6, TRAF5, MAPK1, MAPK3, TRAF3, TRAF7, AKT3, PIK3R3, AKT2, PIK3CD, CASP7, PIK3R5, PIK3CB, PIK3CG, TRAF1, TRAF2, TRAF6, TRAF4

Caption: Signal transduction pathways of epithelial cells involved in the recognition of pathogenic bacteria. Epithelial cells are part of the innate immune system, which senses the presence of microbial pathogen-associated molecular patterns (PAMPs) present in bacteria. These elements activate inflammatory pathways mainly through the activation of Toll-like receptors (TLRs). TLR proteins are coupled to the scaffold proteins, myeloid differentiation primary response 88 (MyD88), or TIR domain-containing adapter-inducing interferon-β (TRIF), which are associated with interleukin-1 receptor-associated kinase 1/4 (IRAK1/4). This kinase is coupled to TNF receptor-associated factor (TRAF) []. TLR signaling results in the downstream activation of the following three major families of proteins important in activating inflammatory gene expression: interferon regulatory factors (IRFs); mitogen-activated protein kinase (MAPK) pathway, such as c-Jun N-terminal kinase (JNK), protein 38 (P38), and extracellular signal-regulated kinases (ERKs); and the canonical inflammatory pathway, namely, nuclear factor kappa-light-chain-enhancer of activated B cells (NF-κB). However, other transcriptional factors, such as activator protein 1 (AP-1), can also be activated. Bacteria induces the expression of many inflammatory genes and cytokine secretion, such as interleukin 1-beta (IL-1β), interleukin-6 (IL-6), and tumor necrosis factor-alpha (TNF-α) []. Intracellular bacteria can be recognized in epithelial cells by TLRs (endosome) or Nod-like receptors (NODs), which can activate the inflammasome. This is a multiprotein complex activated by caspases, and its activation and composition depend on the activator, which initiates inflammasome assembly, resulting in the processing of inflammatory cytokines such as IL-1β and interleukin 18 (IL-18) [].
